A mathematical model


Rules and equations
- d(b1)/dt = 6 * k6 * gamma^2 * b0 - 4 * k6 * gamma^2 * b1 - k7 * gamma * b1 - k10 * b1 + 2 * k10 * (b2 + b3 + b4)
- d(b2)/dt = k7 * gamma * b1 + k6 * gamma^2 * b1 - 3 * k6 * gamma^2 * b2 - k7 * gamma * b2 - 2 * k10 * b2 + k10 * (2 * b5 + b6 + b7)
- d(b3)/dt = 2 * k6 * gamma^2 * b1 - 2 * k7 * gamma * b3 - 2 * k6 * gamma^2 * b3 - 2 * k10 * b3 + k10 * (b5 + b6 + b7 + 3 * b8)
- d(b4)/dt = k6 * gamma^2 * b1 - 2 * k7 * gamma * b4 - 2 * k6 * gamma^2 * b4 - 2 * k10 * b4 + k10 * (b6 + b7)
- d(b5)/dt = k7 * gamma * b2 + k7 * gamma * b3 + k6 * gamma^2 * b2 - k7 * gamma * b5 - 2 * k6 * gamma^2 * b5 - 3 * k10 * b5 + k10 * (2 * b9 + b10)
- d(b6)/dt = k6 * gamma^2 * b2 + k6 * gamma^2 * b3 + 2 * k7 * gamma * b4 - k6 * gamma^2 * b6 - 2 * k7 * gamma * b6 - 3 * k10 * b6 + k10 * (b9 + b10 + 2 * b11)
- d(b7)/dt = k6 * gamma^2 * b2 + k7 * gamma * b3 + 2 * k6 * gamma^2 * b4 - k6 * gamma^2 * b7 - 2 * k7 * gamma * b7 - 3 * k10 * b7 + k10 * (b9 + b10 + 2 * b11)
- d(b8)/dt = k6 * gamma^2 * b3 - 3 * k7 * gamma * b8 - 3 * k10 * b8 + k10 * b10
- d(b9)/dt = k7 * gamma * b5 + k6 * gamma^2 * b5 + k7 * gamma * b6 + k7 * gamma * b7 - k6 * gamma^2 * b9 - k7 * gamma * b9 - 4 * k10 * b9 + 2 * k10 * b12
- d(b10)/dt = k6 * gamma^2 * b5 + k6 * gamma^2 * b6 + k7 * gamma * b7 + 3 * k7 * gamma * b8 - 2 * k7 * gamma * b10 - 4 * k10 * b10 + 2 * k10 * b12
- d(b11)/dt = k7 * gamma * b6 + k6 * gamma^2 * b7 - 2 * k7 * gamma * b11 - 4 * k10 * b11 + k10 * b12
- d(b12)/dt = k7 * gamma * b9 + k6 * gamma^2 * b9 + 2 * k7 * gamma * b10 + 2 * k7 * gamma * b11 - k7 * gamma * b12 - 5 * k10 * b12 + 6 * k10 * b13
- d(b13)/dt = k7 * gamma * b12 - 6 * k10 * b13
- d(pp1)/dt = (-k11) * i1p * pp1 + km11 * (pp10 - pp1)
- d(i1p)/dt = (-k11) * i1p * pp1 + km11 * (pp10 - pp1) + vpka * i10 - vcan * i1p
- d(ta)/dt = -ta + tact
- rr = 
- b0 = b0i - rr
- tact = b1 + 2 * (b2 + b3 + b4) + 3 * (b5 + b6 + b7 + b8) + 4 * (b9 + b10 + b11) + 5 * b12 + 6 * b13
- phossum = b1 + 2 * (b2 + b3 + b4) + 3 * (b5 + b6 + b7 + b8) + 4 * (b9 + b10 + b11) + 5 * b12 + 6 * b13
- k10 = k12 * pp1 / (km + phossum)
- c = cam / (1 + l4 / ca + l3 * l4 / ca^2 + l2 * l3 * l4 / ca^3 + l1 * l2 * l3 * l4 / ca^4)
- gamma = c / (k5 + c)
- vpka = kpka0 + kpka / (1 + (kdpka / c)^npka)
- vcan = kcan0 + kcan / (1 + (kdcan / c)^ncan)
- act = tact
- t = time

Functions
- max(x, y) = {x if x > y; otherwise y}
- min(x, y) = {x if x < y; otherwise y}
- heav(x) = {0 if x < 0; 0.5 if x = 0; 1 if x > 0}
- mod(x, y) = {x - y * ceiling(x / y) if x < 0 xor y < 0; otherwise x - y * floor(x / y)}

Parameters
b1 = 0; b2 = 0; b3 = 0; pp1 = 0.001108; i1p = 0.0359; ca = 0.01; b0i = 33.3; k5 = 0.1; cam = 0.1; l1 = 0.1; l2 = 0.025; l3 = 0.32
l4 = 0.4; k6 = 6; k7 = 6; pp10 = 0.2; k12 = 6000; km = 0.4; k11 = 500; km11 = 0.1; i10 = 1; kdcan = 0.053; ncan = 3; kcan0 = 0.1
kcan = 18; kdpka = 0.11; npka = 8; kpka0 = 0.00359; kpka = 100; b4 = 0; b5 = 0; b6 = 0; b7 = 0; b8 = 0; b9 = 0; b10 = 0
b11 = 0; b12 = 0; b13 = 0; ta = 0

This is six_sub_protein_cascade_graupner2007_lower_branch.ode (SBML model, repository matthiaskoenig/sbmlutils).



XPP model
This model was converted from XPP ode format to SBML using sbmlutils-0.1.5a6.
# Six Subunit Model of CaMKII # # Graupner, M. and Brunel, N., STDP in a bistable synapse model based on CaMKII and associated signaling pathways, PLoS Comput Biol, 3(11), e221, 2299-2323 (2007). # # Please note that this file allows to compute the steady-states of the CaMKII # phosphorylation level with respect to calicum. The parameter used here allow # to reproduce the data shown in Fig.3C by the blue line (p.2303) in the above # menioned paper. # The steady-state diagram consits of two separate branches which have to be computed # separately. This is the case since the initial point (specified by 'init') has to # be a fixed point on the respective branch. This file allows to compute the lower branch # including the DOWN state. The computation starts at Ca_0 = 0.01 \mu M. # # Note however that all the dynamic simulations of the model were not done with xppaut. # The dynamics of the CaMKII-system has been implemented in a C++ code. Please contact # the authors for further informations. # # this file is set to run: # 1. start xppaut and load file # $ xppaut # 2. lauch auto # click -> File -> AUTO # 3. run auto # click -> Run -> Steady State # and you will get the fix-points of the system with the bistability # # # auto parameters @ NPR=400, NMAX=40000, DSMAX=0.01, DS=.01, PARMIN=0, PARMAX=2 @ AUTOXMIN=0, AUTOXMAX=2, AUTOYMIN=0, AUTOYMAX=210, AUTOVAR=Ta # # note that total receptor pop is conserved # so p0+p1+...+p10 is constant # this leads to a zero eigenvalue, so we set the total # receptor population to be p0i=20 and eliminate p0 # this allows AUTO to do its thing without # choking # # # inital conditions to start at Ca=0.01 # required to compuate the fix-points including the DOWN state init B1=0,B2=0,B3=0 init PP1=0.001108,I1P=0.0359 # # parameters param Ca=0.01 param b0i=33.3 param K5=0.1, CaM=0.1 param L1=0.1, L2=0.025, L3=0.32, L4=0.40 param k6=6, k7=6 param PP10=0.2 param k12=6000 param KM=0.4 param k11=500, km11=0.1 param I10=1 param Kdcan=0.053, ncan=3, kcan0=0.1, kcan=18 param Kdpka=0.11, npka=8, kpka0=0.00359, kpka=100
# occupied receptors rr=sum(0,12)of(shift(B1,i')) # p0 is whats left from total B0=b0i-rr
# total activated and inactivated subunit concentrations tact= B1 + 2*(B2 + B3 + B4) + 3*(B5 + B6 + B7 + B8) + 4*(B9 + B10 + B11) + 5*B12 + 6*B13
# kinetic equations phossum=B1 + 2*(B2 + B3 + B4) + 3*(B5 + B6 + B7 + B8) + 4*(B9 + B10 + B11) + 5*B12 + 6*B13 #PP1=Ca^3/(KL^3 + Ca^3) #PP1=base + kpp1*Ca^3/(KL^3 + Ca^3)*KH^4/(KH^4 + Ca^4) k10=k12*PP1/(KM + phossum) # C=CaM/(1 + L4/Ca + L3*L4/(Ca^2) + L2*L3*L4/(Ca^3) + L1*L2*L3*L4/(Ca^4)) gamma=C/(K5+C) vPKA=kpka0 + kpka/(1 + (Kdpka/C)^npka) vCaN=kcan0 + kcan/(1 + (Kdcan/C)^ncan)
# at last the equations
B1' = 6*k6*gamma^2*B0 - 4*k6*gamma^2*B1 - k7*gamma*B1 - k10*B1 + 2*k10*(B2 + B3 + B4) # B2' = k7*gamma*B1 + k6*gamma^2*B1 - 3*k6*gamma^2*B2 - k7*gamma*B2 - 2*k10*B2 + k10*(2*B5 + B6 + B7) B3' = 2*k6*gamma^2*B1 - 2*k7*gamma*B3 - 2*k6*gamma^2*B3 - 2*k10*B3 + k10*(B5 + B6 + B7 + 3*B8) B4' = k6*gamma^2*B1 - 2*k7*gamma*B4 - 2*k6*gamma^2*B4 - 2*k10*B4 + k10*(B6 + B7) # B5' = k7*gamma*B2 + k7*gamma*B3 + k6*gamma^2*B2 - k7*gamma*B5 - 2*k6*gamma^2*B5 - 3*k10*B5 + k10*(2*B9 + B10) B6' = k6*gamma^2*B2 + k6*gamma^2*B3 + 2*k7*gamma*B4 - k6*gamma^2*B6 - 2*k7*gamma*B6 - 3*k10*B6 + k10*(B9 + B10 + 2*B11) B7' = k6*gamma^2*B2 + k7*gamma*B3 + 2*k6*gamma^2*B4 - k6*gamma^2*B7 - 2*k7*gamma*B7 - 3*k10*B7 + k10*(B9 + B10 + 2*B11) B8' = k6*gamma^2*B3 - 3*k7*gamma*B8 - 3*k10*B8 + k10*B10 # B9' = k7*gamma*B5 + k6*gamma^2*B5 + k7*gamma*B6 + k7*gamma*B7 - k6*gamma^2*B9 - k7*gamma*B9 - 4*k10*B9 + 2*k10*B12 B10'= k6*gamma^2*B5 + k6*gamma^2*B6 + k7*gamma*B7 + 3*k7*gamma*B8 - 2*k7*gamma*B10 - 4*k10*B10 + 2*k10*B12 B11'= k7*gamma*B6 + k6*gamma^2*B7 - 2*k7*gamma*B11 - 4*k10*B11 + k10*B12 # B12'= k7*gamma*B9 + k6*gamma^2*B9 + 2*k7*gamma*B10 + 2*k7*gamma*B11 - k7*gamma*B12 - 5*k10*B12 + 6*k10*B13 # B13'= k7*gamma*B12 - 6*k10*B13 # PP1'= -k11*I1P*PP1 + km11*(PP10 - PP1) I1P'= -k11*I1P*PP1 + km11*(PP10 - PP1) + vPKA*I10 - vCaN*I1P
# dummy to get steady-state value of total phosphate - this can be plotted now # in AUTO! ta'=-ta+tact aux act=tact #@ total=2000,dt=5,meth=cvode #@ total=100,dt=0.001 @ total=1000,dt=0.001 @ bound=100000 @ maxstor=100000 @ njmp=10
done
This file has been produced by sbmlutils.
Copyright © 2017 Matthias Koenig
Redistribution and use of any part of this model, with or without modification, are permitted provided that the following conditions are met:
Redistributions of this SBML file must retain the above copyright notice, this list of conditions and the following disclaimer.
Redistributions in a different form must reproduce the above copyright notice, this list of conditions and the following disclaimer in the documentation and/or other materials provided with the distribution.